1-O-(1Z-alkenyl)-2-acyl-sn-glycero-3-phosphate (cpd40841) in ModelSEED biochemistry

formula C6H7O7PR2, charge -2; SMILES */C=C\OC[C@H](COP(=O)([O-])[O-])OC(*)=O

Synonyms: 1-O-(Z)-alk-1-enyl-2-acyl-sn-glycero-3-phosphate(2-)

ChEBI 77284

Formed in:
- 1-(1-Alkenyl)-sn-glycero-3-phosphate + an acyl-CoA <=> CoA + 1-O-(1Z-alkenyl)-2-acyl-sn-glycero-3-phosphate (rxn50482)
- H2O + 1-O-(1Z-alkenyl)-2-acyl-sn-glycero-3-phosphoethanolamine <=> H+ + Aminoethanol + 1-O-(1Z-alkenyl)-2-acyl-sn-glycero-3-phosphate (rxn50485)
Consumed in:
- H2O + 1-O-(1Z-alkenyl)-2-acyl-sn-glycero-3-phosphate <=> Phosphate + 1-O-(1Z-alkenyl)-2-acyl-sn-glycerol (rxn50483)